Reaction: PMF (MNXM01) [side 1] + Threonyl-Tyrosyl-Methionine (MNXM744917) [side 1] = PMF (MNXM01) [side 2] + Threonyl-Tyrosyl-Methionine (MNXM744917) [side 2]
Mass and charge balanced. Transport between compartments.
Compounds:
- PMF (MNXM01; mnx:PMF), H, charge 1, SMILES [H+]
- Threonyl-Tyrosyl-Methionine (MNXM744917; biggM:thrtyrmet), C18H27N3O6S, charge 0, SMILES CSCC[C@@H](NC(=O)[C@H](CC1=CC=C(O)C=C1)NC(=O)[C@H](N)[C@@H](C)O)C(=O)O

The same reaction in each source database:
- BiGG: H+ [cytosol] + Threonyl-Tyrosyl-Methionine [cytosol] = H+ [extracellular] + Threonyl-Tyrosyl-Methionine [extracellular]
- VMH: h [extracellular] + Threonyl-Tyrosyl-Methionine [extracellular] => h [cytosol] + Threonyl-Tyrosyl-Methionine [cytosol]

Names: Transport of ThrtyrMet, Extracellular

Source identifiers: BiGG THRTYRMETt, VMH THRTYRMETt
MetaNetX MNXR162990
